YDR262W (SGD:S000002670)
GO-CAM causal activity model. Organism: Saccharomyces cerevisiae S288C.

Annotated activities:
- YDR262W has no recorded molecular function [no data found: GO_REF:0000015]
- YDR262W has no recorded biological process [no data found: GO_REF:0000015]
Other statements:
- YDR262W (located in fungal-type vacuole) [high throughput direct assay: PMID 14562095]